HACE1: innate immunity interactions
Curated in InnateDB. Organism: Homo sapiens.

Complex of 13 interactors (physical association). anti tag coimmunoprecipitation, epithelial cell, embryonic kidney cell line, PMID 21903422